Cellular response to glucagon stimulus (Mouse)
Organism: Mus musculus
Type: Gene Ontology causal activity model
Gene products: Adcy8, Gcg, Gcgr, Gnas, Prkaca, Prkar1a

Activities in causal order:
1. receptor ligand activity, enabled by Gcg [PMID 30380405]
   occurs in: plasma membrane [PMID 30380405]
   part of: cellular response to glucagon stimulus [PMID 30380405]
   directly positively regulates (+) step 2 (Gcgr glucagon receptor activity) [PMID 30380405]

2. glucagon receptor activity, enabled by Gcgr [PMID 30380405]
   occurs in: plasma membrane [PMID 30380405]
   part of: cellular response to glucagon stimulus [PMID 30380405]
   directly positively regulates (+) step 3 (Gnas G protein activity)

3. G protein activity, enabled by Gnas [PMID 12145344]
   occurs in: plasma membrane [PMID 17971513]
   part of: cellular response to glucagon stimulus [PMID 16239968]
   directly positively regulates (+) step 4 (Adcy8 adenylate cyclase activity) [PMID 12145344]

4. adenylate cyclase activity, enabled by Adcy8 [PMID 10799557]
   occurs in: plasma membrane [PMID 23292513]
   part of: cellular response to glucagon stimulus [PMID 23292513]
   directly negatively regulates (-) step 5 (Prkar1a protein serine/threonine kinase inhibitor activity)

5. protein serine/threonine kinase inhibitor activity, enabled by Prkar1a [PMID 32212257, PMID 32735622]
   occurs in: cytosol [PMID 33185461]
   part of: cellular response to glucagon stimulus [PMID 32735622]
   directly negatively regulates (-) step 6 (Prkaca cAMP-dependent protein kinase activity) [PMID 32212257]

6. cAMP-dependent protein kinase activity, enabled by Prkaca [PMID 12200423]
   occurs in: cytosol [PMID 29967033]
   part of: cellular response to glucagon stimulus [PMID 32735622]

7. cellular response to glucagon stimulus
   occurs in: hepatocyte [PMID 16239968]
   positively regulates (+) glycogen catabolic process [PMID 32735622]; gluconeogenesis [PMID 32735622]